Pathway: phosphonate biosynthesis
Organism: Tetrahymena pyriformis

Class: Phosphorus metabolism

Member: Phosphoenolpyruvate phosphomutase, gene PEPM, UniProt P33182, EC 5.4.2.9
  phosphoenolpyruvate + H(+) = 3-phosphonopyruvate [RHEA:17013]
